Caption: Schematic of presumed glycerol metabolism in P. aeruginosa. Glycerol is taken up by diffusion through the facilitator GlpF, which may be associated with the kinase GlpK to immediately phosphorylate incoming glycerol molecules. G-3-P is dehydrogenated by GlpD to DHAP, the central molecule in the pathway. DHAP can be isomerized to glyceraldehyde-3-phosphate by TPI and then converted into pyruvate to feed the TCA cycle (left pathway). Alternatively, DHAP can be converted to fructose by fructose bisphosphate aldolase (FDA). This anabolic production of fructose leads to G-6-P via gluconeogenesis. G-6-P can either be used for biosynthesis or be burned for energy via the ED pathway (right pathway). Within the ED pathway, the Edd and Eda enzymes catalyze the steps in the production of pyruvate from 6-phosphogluconate, which can be derived from G-6-P.
Paper: Glycerol metabolism impacts biofilm phenotypes and virulence in Pseudomonas aeruginosa via the Entner-Doudoroff pathway. Somalisa Pan, et al. mSphere. 2024 Apr;9(4):e00786-23. PMC11036800, F1
Pathway figure: Glycerol metabolism impacts biofilm phenotypes and virulence in Pseudomonas aeruginosa via the Entner-Doudoroff pathway
